Organism: Homo sapiens
EC: 2.4.1.41
Location: Golgi apparatus membrane; Single-pass type II membrane protein
General function: Involved in metal ion binding
Specific function: Catalyzes the initial reaction in O-linked oligosaccharide biosynthesis, the transfer of an N-acetyl-D-galactosamine residue to a serine or threonine residue on the protein receptor. Has activity toward Muc5Ac and EA2 peptide substrates.
Domains: Glycos_transf_2 (PF00535), Ricin_B_lectin (PF00652)

Reactions
UDP-N-acetyl-alpha-D-galactosamine + polypeptide = Uridine 5'-diphosphate + N-acetyl-alpha-D-galactosaminyl-polypeptide (experimental data)
UDP-N-acetyl-D-galactosamine + Protein serine = UDP+Tn antigen (experimental data; R05907)

Pathways
Mucin type O-glycan biosynthesis (map00512); protein glycosylation

Associated metabolites
Calcium; Manganese; Uridine diphosphate-N-acetylgalactosamine; Uridine 5'-diphosphate; Lactosamine; UDP-N-acetyl-alpha-D-galactosamine

Gene Ontology
Biological process: post-translational protein modification; O-glycan processing
Cellular component: integral to membrane; Golgi membrane
Molecular function: metal ion binding; polypeptide N-acetylgalactosaminyltransferase activity

References
PMID 14702039, PMID 15489334, PMID 17974005, PMID 12693554, PMID 12417297, PMID 16650853

Protein: Polypeptide N-acetylgalactosaminyltransferase 10 (gene GALNT10, UniProt Q86SR1, HMDBP00999, locus 5q33.2); also called GalNAc-T10, Polypeptide GalNAc transferase 10, Protein-UDP acetylgalactosaminyltransferase 10, UDP-GalNAc:polypeptide N-acetylgalactosaminyltransferase 10, pp-GaNTase 10